Reaction: H2O + L-Serine + O2 <-> NH3 + H2O2 + 3-Hydroxypyruvate (SABIO-RK)

Ophiophagus hannah: L-amino-acid oxidase (EC 1.4.3.2).
  O2 + L-Serine + H2O => 3-Hydroxypyruvate + NH3 + H2O2; rate law Michaelis-Menten; pH 8.5, 25 °C; kcat/Km(L-Serine) 26 M^-1 s^-1, Km(L-Serine) 0.0286 M, concentration(unknown compound) 0.005 mg/ml, kcat 0.7 s^-1